Pathway: D-alanine biosynthesis
Organism: Shewanella piezotolerans (strain WP3 / JCM 13877)

Class: Amino-acid biosynthesis

Sub-pathway: D-alanine from L-alanine
Step 1 of 1: Alanine racemase, gene alr (swp_0719), UniProt B8CIQ9, EC 5.1.1.1
  L-alanine = D-alanine [RHEA:20249]
  Cofactors: pyridoxal 5'-phosphate
  Evidence for the pathway: by sequence model
